Organism: Homo sapiens

Regulation collected from pathway and interaction resources:
1. SRC (Proto-oncogene tyrosine-protein kinase Src) acts on [this gene product] [ACSN; PMID 16099633, 17496910, 19734908, 22203675, 22370635]
2. VCAM1 (Vascular cell adhesion protein 1) acts on [this gene product] [CellTalkDB, Fantom5, STRING, connectomeDB2020, iTALK; PMID 10926928, 10209034]
3. ADAM12 (Disintegrin and metalloproteinase domain-containing protein 12) activates [this gene product] [CellTalkDB, EMBRACE, Fantom5, HPMR, Ramilowski2015, STRING, Wang, connectomeDB2020, iTALK; PMID 10944520]
4. ADAM15 (Disintegrin and metalloproteinase domain-containing protein 15) activates [this gene product] [CellTalkDB, EMBRACE, Fantom5, HPMR, Ramilowski2015, STRING, Wang, connectomeDB2020, iTALK; PMID 10944520]
5. ADAM2 (Disintegrin and metalloproteinase domain-containing protein 2) acts on [this gene product] [CellTalkDB, Cellinker, Fantom5, Ramilowski2015, STRING, connectomeDB2020, iTALK; PMID 21060781]
6. CSF2 (Granulocyte-macrophage colony-stimulating factor) acts on [this gene product] [CellTalkDB, Fantom5, STRING, iTALK; PMID 32196115]
7. CSK (Tyrosine-protein kinase CSK) activates [this gene product] [Adhesome; PMID 10592173]
8. F13A1 (Coagulation factor XIII A chain) acts on [this gene product] [CellTalkDB, Cellinker, EMBRACE, Fantom5, Ramilowski2015, STRING, connectomeDB2020, iTALK; PMID 10816592]
9. FN1 (Fibronectin) activates [this gene product] [CellTalkDB, Cellinker, EMBRACE, Fantom5, Ramilowski2015, STRING, Wang, connectomeDB2020, iTALK; PMID 11839764]
10. PLG (Plasminogen) activates [this gene product] [CellTalkDB, EMBRACE, Fantom5, HPMR, Ramilowski2015, Wang, connectomeDB2020, iTALK; PMID 15247268]
11. SPP1 (Osteopontin) activates [this gene product] [CellTalkDB, Fantom5, HPRD, Ramilowski2015, Wang, connectomeDB2020, iTALK; PMID 10593924]
12. SVEP1 (Sushi, von Willebrand factor type A, EGF and pentraxin domain-containing protein 1) acts on [this gene product] [Guide2Pharma; PMID 22654117]
13. TGM2 (Protein-glutamine gamma-glutamyltransferase 2) acts on [this gene product] [CellTalkDB, EMBRACE, Fantom5, STRING, iTALK; PMID 32196115]
14. TNC (Tenascin) activates [this gene product] [CellTalkDB, EMBRACE, Fantom5, STRING, Wang, iTALK; PMID 32196115]
15. VEGFA (Vascular endothelial growth factor A, long form) acts on [this gene product] [CellTalkDB, Fantom5, STRING, iTALK; PMID 17363377]
16. VEGFC (Vascular endothelial growth factor C) acts on [this gene product] [CellTalkDB, EMBRACE, Fantom5, STRING, iTALK; PMID 15590642]
17. VEGFD (Vascular endothelial growth factor D) acts on [this gene product] [CellTalkDB, Cellinker, Fantom5, HPRD, Ramilowski2015, STRING, connectomeDB2020, iTALK; PMID 15590642]
18. VWF (von Willebrand factor) activates [this gene product] [Cellinker, Wang; PMID 10816592]
19. Signalling regulators without a cited paper, each inhibits [this gene product]: CBL [Wang]; PPP1R12B [Cui2007, Wang]
20. Signalling regulators without a cited paper, each activates [this gene product]: CHAD, COL11A1, COL11A2, COL1A1, COL1A2, COL2A1, COL3A1, COL4A1, COL4A2, COL4A4, COL4A6, COL5A1, COL5A2, COL5A3, COL6A1, COL6A2, COL6A3, COL6A6, COMP, IBSP, LAMA1, LAMA2, LAMA3, LAMA4, LAMA5, LAMB1, LAMB2, LAMB3, LAMB4, LAMC1, LAMC2, LAMC3, RELN, THBS1, THBS2, THBS3, THBS4, TNN, TNR, TNXB, VTN [Wang]; MYLK [Cui2007, Wang]
21. MEIS1 (Homeobox protein Meis1) induces transcription of [this gene product] [TRRUST, DoRothEA confidence D; PMID 23139255]
22. TBX5 (T-box transcription factor TBX5) induces transcription of [this gene product] [TRRUST, DoRothEA confidence D; PMID 23139255]
23. hsa-miR-148a targets the mRNA of [this gene product] [miRTarBase; PMID 31489579]
24. hsa-miR-194-5p targets the mRNA of [this gene product] [miRTarBase; PMID 20979124]
25. Binding partners, no direction known: ITGB1 [Adhesome, BioGRID, HINT, HPRD, Wang; PMID 10593924, 11462216, 11668187, 8245132, 18230652, 33961781, 8798654]; ITGB7 [Adhesome, InnateDB, Wang; PMID 21060781]; PXN [Adhesome, HPRD, Wang; PMID 11598204]

Intercellular roles and location: adhesion, cell adhesion, cell surface, extracellular, intracellular, matrix adhesion, plasma membrane, plasma membrane transmembrane, receptor, transmembrane, transmembrane predicted

Target: ITGA9
Identifier: Q13797
Protein name: Integrin alpha-9